Curated chemical-gene interactions, Comparative Toxicogenomics Database
Organism: Chlorocebus aethiops

Effects on cell and tissue processes:
- the compound results in decreased viral genome replication, in Vero Cells (PMID 32272481)

Compound: ebselen (MeSH C042986)
